# Forkhead box protein O1 with phosphate  (Forkhead box protein O1, FOXO1, UniProt Q12778)

Organism: Homo sapiens
Cofactors: Phosphate

## Reactions it takes part in
Forkhead box protein O1 => Forkhead box protein O1 with phosphate 

## Function
Transcription factor that is the main target of insulin signaling and regulates metabolic homeostasis in response to oxidative stress. Binds to the insulin response element (IRE) with consensus sequence 5'-TT[G/A]TTTTG-3' and the related Daf-16 family binding element (DBE) with consensus sequence 5'-TT[G/A]TTTAC-3'. Activity suppressed by insulin. Main regulator of redox balance and osteoblast numbers and controls bone mass. Orchestrates the endocrine function of the skeleton in regulating glucose metabolism. Acts synergistically with ATF4 to suppress osteocalcin/BGLAP activity, increasing glucose levels and triggering glucose intolerance and insulin insensitivity. Also suppresses the transcriptional activity of RUNX2, an upstream activator of osteocalcin/BGLAP. In hepatocytes, promotes gluconeogenesis by acting together with PPARGC1A and CEBPA to activate the expression of genes such as IGFBP1, G6PC and PCK1. Important regulator of cell death acting downstream of CDK1, PKB/AKT1 and SKT4/MST1. Promotes neural cell death. Mediates insulin action on adipose tissue. Regulates the expression of adipogenic genes such as PPARG during preadipocyte differentiation and, adipocyte size and adipose tissue-specific gene expression in response to excessive calorie intake. Regulates the transcriptional activity of GADD45A and repair of nitric oxide-damaged DNA in beta-cells. Required for the autophagic cell death induction in response to starvation or oxidative stress in a transcription-independent manner.